# IL-10 receptor-Il-10 complex

Organism: Homo sapiens
Source: CORUM
Cell line: peripheral blood mononuclear cells
Purification: coimmunoprecipitation
Reference: PMID 9312047

Subunits (3):
- IL10 (interleukin 10): Interleukin-10
- IL10RB (interleukin 10 receptor subunit beta): Interleukin-10 receptor subunit beta
- IL10RA (interleukin 10 receptor subunit alpha): Interleukin-10 receptor subunit alpha

Synonyms: IL-10Ralpha/beta receptor-IL-10 complex; Interleukin-10 receptor complex; IL-10 receptor; IL10RA-IL10RB receptor complex
Functions: interleukin-10 receptor activity; immune response; cytokine-mediated signaling pathway; B cell proliferation; T cell activation; negative regulation of inflammatory response; mast cell proliferation
